Pathway figure: Activation of PI3K signaling by PV
Paper: Activation of phosphatidylinositol 3-kinase signaling by a mutant thyroid hormone β receptor. Fumihiko Furuya, et al. Proc Natl Acad Sci U S A. 2006 Feb 7;103(6):1780-1785. PMC1413672, F6
Possible Homo sapiens genes, matched automatically to the figure's text: PTEN, ILK, MTOR

Caption: Activation of PI3K signaling by PV. The physical interaction of PV with p85α results in the activation of two PI3K downstream pathways: the AKT–ILK–MMP pathway and the AKT–mTOR–p70S6Kpathway. The activation of the former leads to the degradation of the extracellular matrix involved in cell invasion and metastasis, and the activation of the latter results in increased cell proliferation and suppression of apoptosis. The bracket indicates that PV did not have an effect on the expression of PTEN, suggesting that PV-induced activation of PI3K is not mediated by the repression of PTEN.
